# Orthopoxvirus protein I2
KEGG ortholog K24605
Symbol: I2L

[Pathways]
Virion - Orthopoxvirus (map03268)

[Functional classification]
KEGG Orthology (KO) > Brite Hierarchies > Viral protein families > Viral proteins
KEGG Orthology (KO) > Brite Hierarchies > Viral protein families > Viral fusion proteins
Viral proteins > dsDNA viruses > Poxviridae
Viral fusion proteins > Unclassified viral fusion proteins > Poxviridae

[References]
Schmitt JF and Stunnenberg HG. Sequence and transcriptional analysis of the vaccinia virus HindIII I fragment. J Virol 62:1889-97 (1988) PMID:2835495
Nichols RJ et al. The vaccinia virus gene I2L encodes a membrane protein with an essential role in virion entry. J Virol 82:10247-61 (2008) doi:10.1128/JVI.01035-08
